Caption: Schematic representation of A2A-receptor actions in SH-SY5Y cells. Top—at cellular release sites, cAMP formed within receptor-aligned signalling compartments (grey area) facilitated noradrenaline release by activating PKA (which primes vesicles for exocytosis, ref. []). Cyclic AMP produced outside receptor-signalling compartments enhanced Src-family kinase activity, restricted calcium influx and led to the inhibition of noradrenaline release. Phosphorylation of Rabphilin3A following receptor activation (dotted arrow) was independent of cAMP/PKA. Bottom—at regions beyond release sites (soma), A2A-receptor activation caused phosphorylation of CREB and Src activation. Both effects were mediated in part by cAMP/PKA. Activation of Src by receptor-independent cAMP was via an unidentified pathway (X) bypassing PKA
Paper: Constitutive activity of the A2A adenosine receptor and compartmentalised cyclic AMP signalling fine-tune noradrenaline release. Edin Ibrisimovic, et al. Purinergic Signal. 2012 Dec;8(4):677-692. PMC3486170, F8
Pathway figure: A2A-receptor actions in SH-SY5Y cells
